Pathway: spermidine biosynthesis
Organism: Halalkalibacterium halodurans (strain ATCC BAA-125 / DSM 18197 / FERM 7344 / JCM 9153 / C-125) (Bacillus halodurans)

Class: Amine and polyamine biosynthesis

Sub-pathway: spermidine from putrescine
Step 1 of 1: Polyamine aminopropyltransferase, gene speE (BH3811), UniProt Q9K6B8, EC 2.5.1.16
  S-adenosyl 3-(methylsulfanyl)propylamine + putrescine = S-methyl-5'-thioadenosine + spermidine + H(+) [RHEA:12721]
  Location: Cytoplasm
  Function: Catalyzes the irreversible transfer of a propylamine group from the amino donor S-adenosylmethioninamine (decarboxy-AdoMet) to putrescine (1,4-diaminobutane) to yield spermidine.
  Evidence for the pathway: by sequence model
